Reactions of EC class 2.4.1 outside named pathways (BKMS-react) (part 4 of 7)

-  (EC 2.4.1.M65): UDP-alpha-D-glucose + laccaate D = flavokermesate-7-C-glucoside + UDP + H+
   note: natural substrates
   ids: MetaCyc RXN-21544
-  (EC 2.4.1): UDP-alpha-D-galactose + alpha-L-Rha-(1rarr3)-alpha-D-GlcNAc-PP-Und = UDP + alpha-D-Gal-(1rarr4)-alpha-L-rha-(1rarr3)-GlcNAc-PP-undecaprenol + H+
   note: natural substrates
   ids: MetaCyc RXN-21870
-  (EC 2.4.1): GDP-alpha-D-mannose + alpha-D-Gal-(1rarr4)-alpha-L-rha-(1rarr3)-GlcNAc-PP-undecaprenol = GDP + beta-D-Man-(1rarr4)-alpha-D-Gal-(1rarr4)-alpha-L-rha-(1rarr3)-GlcNAc-PP-Und + H+
   note: natural substrates
   ids: MetaCyc RXN-21871
-  (EC 2.4.1): UDP-alpha-D-galactose + alpha-D-Gal-(1rarr3)-alpha-D-GlcNAc-PP-Und = UDP + beta-D-Gal-(1rarr3)-alpha-D-Gal-(1rarr3)-alpha-D-GlcNAc-diphospho-ditrans,octacis-undecaprenol + H+
   note: natural substrates
   ids: MetaCyc RXN-21872
-  (EC 2.4.1): GDP-beta-L-fucose + beta-D-Gal-(1rarr3)-alpha-D-Gal-(1rarr3)-alpha-D-GlcNAc-diphospho-ditrans,octacis-undecaprenol = GDP + alpha-L-Fuc-(1rarr2)-beta-D-Gal-(1rarr3)-alpha-D-Gal-(1rarr3)-alpha-D-GlcNAc-PP-Und + H+
   note: natural substrates
   ids: MetaCyc RXN-21873
-  (EC 2.4.1): UDP-N-acetyl-beta-L-quinovosamine + alpha-D-GlcNAc-PP-Und = alpha-L- QuiNAc-(1rarr3)-alpha-D-GlcNAc-PP-undecaprenol + UDP + H+
   note: natural substrates
   ids: MetaCyc RXN-21882
-  (EC 2.4.1): UDP-alpha-D-glucose + alpha-L- QuiNAc-(1rarr3)-alpha-D-GlcNAc-PP-undecaprenol = UDP + alpha-D-Glc-(1rarr3)-alpha-L- QuiNAc-(1rarr3)-alpha-D-GlcNAc-diphospho-ditrans,octacis-undecaprenol + H+
   note: natural substrates
   ids: MetaCyc RXN-21883
-  (EC 2.4.1): UDP-alpha-D-galactose + beta-D-Gal-(1rarr3)-alpha-D-GalNAc-(1rarr3)-alpha-D-GlcNAc-PP-Und = UDP + alpha-D-Gal-(1rarr3)-beta-D-Gal-(1rarr3)-alpha-D-GalNAc-(1rarr3)-alpha-D-GlcNAc-PP-undecaprenol + H+
   note: natural substrates
   ids: MetaCyc RXN-21888
-  (EC 2.4.1): GDP-beta-L-fucose + alpha-D-Gal-(1rarr3)-beta-D-Gal-(1rarr3)-alpha-D-GalNAc-(1rarr3)-alpha-D-GlcNAc-PP-undecaprenol = GDP + alpha-L-Fuc-(1rarr2)-[alpha-D-Gal-(1rarr3)]-beta-D-Gal-(1rarr3)-alpha-D-GalNAc-(1rarr3)-alpha-D-GlcNAc-PP-Und + H+
   note: natural substrates
   ids: MetaCyc RXN-21889
-  (EC 2.4.1): UDP-alpha-D-glucose + alpha-D-GalNAc-(1rarr3)-alpha-D-GlcNAc-PP-Und = UDP + alpha-D-Glc-(1rarr4)-alpha-D-GalNAc-(1rarr3)-alpha-D-GlcNAc-PP-undecaprenol + H+
   note: natural substrates
   ids: MetaCyc RXN-21890
-  (EC 2.4.1): UDP-alpha-D-glucose + alpha-D-Glc-(1rarr4)-alpha-D-Gal-(1rarr3)-alpha-D-GlcNAc-diphospho-ditrans,octacis-undecaprenol = UDP + alpha-D-Glc-(1rarr6)-alpha-D-Glc-(1rarr4)-alpha-D-Gal-(1rarr3)-alpha-D-GlcNAc-PP-undecaprenol + H+
   note: natural substrates
   ids: MetaCyc RXN-21891
-  (EC 2.4.1): UDP-N-acetyl-alpha-D-glucosamine + alpha-D-Glc-(1rarr6)-alpha-D-Glc-(1rarr4)-alpha-D-Gal-(1rarr3)-alpha-D-GlcNAc-PP-undecaprenol = UDP + alpha-D-Glc-(1rarr6)-alpha-D-Glc-(1rarr4)-[beta-D-GlcNAc-(1rarr3)]-alpha-D-GalNAc-(1rarr3)-alpha-D-GlcNAc-PP-undecaprenol + H+
   note: natural substrates
   ids: MetaCyc RXN-21892
-  (EC 2.4.1): GDP-beta-L-fucose + beta-D-Gal-(1rarr3)-alpha-D-GlcNAc-PP-Und = GDP + alpha-L-Fuc-(1rarr2)-beta-D-Gal-(1rarr3)-alpha-D-GlcNAc-PP-undecaprenol + H+
   note: natural substrates
   ids: MetaCyc RXN-21893
-  (EC 2.4.1): NDP-D-ribose + alpha-L-Fuc-(1rarr2)-beta-D-Gal-(1rarr3)-alpha-D-GlcNAc-PP-undecaprenol = nucleoside diphosphate + beta-D-Ribf-(1rarr4)-[alpha-L-Fuc-(1rarr2)]-beta-D-Gal-(1rarr3)-alpha-D-GlcNAc-PP-undecaprenol + H+
   note: While |FRAME: D-Ribofuranose| (D-Ribf) is present in the O antigens of several bacterial strains (such as the |FRAME: TAX-562| serogroups O5, O20, O54, O105, O114, O153, O178, O183 and O185), ribofuranose transfer reactions are not well characterized. The donor in these reactions is assumed to be a nucleotide diphosphate form, as is standard in this type of reactions, though this has not been verified.  As of 2020 the existence of a nucleotide-activated ribofuranose has not been demonstrated in any bacterial strain, and genes responsible for its nucleotide precursor synthesis are not found in any O antigen gene cluster |CITS: [31778182]|. Studies of the biosynthesis of the D-ribofuranose donor in Salmonella suggested that it is not produced by a hexose to pentose conversion |CITS: [4926677]|. A ribofuranosyltransferase, named |FRAME: G-81106 WbaM|, was reported from |FRAME: TAX-621| |CITS: [15774901]|.  Our use of |FRAME: CPD-23804| as the ribosyl donor is speculative, and the actual donor may be a different nucleotide-activated ribofuranose.; natural substrates, nucleotide
   ids: MetaCyc RXN-21894
-  (EC 2.4.1): GDP-beta-L-fucose + beta-D-Ribf-(1rarr4)-[alpha-L-Fuc-(1rarr2)]-beta-D-Gal-(1rarr3)-alpha-D-GlcNAc-PP-undecaprenol = GDP + alpha-L-Fuc-(1rarr3)-beta-D-Ribf-(1rarr4)-[alpha-L-Fuc-(1rarr2)]-beta-D-Gal-(1rarr3)-alpha-D-GlcNAc-PP-Und + H+
   note: natural substrates
   ids: MetaCyc RXN-21895
-  (EC 2.4.1): UDP-alpha-D-glucuronate + 3-O-acetyl-alpha-L-Fuc-(1rarr3)-beta-D-Ribf-(1rarr4)-[alpha-L-Fuc-(1rarr2)]-beta-D-Gal-(1rarr3)-alpha-D-GlcNAc-PP-Und = UDP + beta-D-GlcA-(1rarr4)-3-O-acetyl-alpha-L-Fuc-(1rarr3)-beta-D-Ribf-(1rarr4)-[alpha-L-Fuc-(1rarr2)]-beta-D-Gal-(1rarr3)-alpha-D-GlcNAc-PP-Und + H+
   note: natural substrates
   ids: MetaCyc RXN-21897
-  (EC 2.4.1): UDP-2,6-dideoxy-2-acetamidino-beta-L-galactose + alpha-D-GlcNAc-PP-Und = UDP + alpha-L-FucNAm-(1rarr3)-alpha-D-GlcNAc-PP-undecaprenol + H+
   note: natural substrates
   ids: MetaCyc RXN-21898
-  (EC 2.4.1): CDP-ribitol + alpha-D-Gal-(1rarr3)-alpha-L-FucNAm-(1rarr3)-alpha-D-GlcNAc-PP-undecaprenol = CMP + D-Rib-ol-5P-(Orarr6)-alpha-D-Gal-(1rarr3)-alpha-L-FucNAm-(1rarr3)-alpha-D-GlcNAc-PP-Und + H+
   note: natural substrates
   ids: MetaCyc RXN-21899
-  (EC 2.4.1): UDP-alpha-D-galactose + alpha-L-FucNAm-(1rarr3)-alpha-D-GlcNAc-PP-undecaprenol = UDP + alpha-D-Gal-(1rarr3)-alpha-L-FucNAm-(1rarr3)-alpha-D-GlcNAc-PP-undecaprenol + H+
   note: natural substrates
   ids: MetaCyc RXN-21900
-  (EC 2.4.1): CMP-N-acetyl-beta-neuraminate + alpha-L-FucNAm-(1rarr3)-alpha-D-GlcNAc-PP-undecaprenol = CMP + alpha-Neu5Ac-(2rarr3)-alpha-L-FucNAm-(1rarr3)-alpha-D-GlcNAc-PP-undecaprenol + H+
   note: natural substrates
   ids: MetaCyc RXN-21901
-  (EC 2.4.1): UDP-N-acetyl-alpha-D-glucosamine + alpha-D-Gal-(1rarr3)-alpha-D-GlcNAc-PP-Und = UDP + beta-D-GlcNAc-(1rarr3)-alpha-D-Gal-(1rarr3)-alpha-D-GlcNAc-PP-undecaprenol + H+
   note: natural substrates
   ids: MetaCyc RXN-21902
-  (EC 2.4.1): UDP-alpha-D-galactose + beta-D-GlcNAc-(1rarr3)-alpha-D-Gal-(1rarr3)-alpha-D-GlcNAc-PP-undecaprenol = UDP + beta-D-Gal-(1rarr3)-beta-D-GlcNAc-(1rarr3)-alpha-D-Gal-(1rarr3)-alpha-D-GlcNAc-PP-undecaprenol + H+
   note: natural substrates
   ids: MetaCyc RXN-21903
-  (EC 2.4.1): GDP-beta-colitose + beta-D-Gal-(1rarr3)-beta-D-GlcNAc-(1rarr3)-alpha-D-Gal-(1rarr3)-alpha-D-GlcNAc-PP-undecaprenol = GDP + alpha-D-Col-(1rarr2)-beta-D-Gal-(1rarr3)-beta-D-GlcNAc-(1rarr3)-alpha-D-Gal-(1rarr3)-alpha-D-GlcNAc-PP-undecaprenol + H+
   note: natural substrates
   ids: MetaCyc RXN-21904
-  (EC 2.4.1): NDP-D-ribose + beta-D-Gal-(1rarr3)-alpha-D-GalNAc-PP-Und = nucleoside diphosphate + beta-D-Ribf-(1rarr4)-beta-D-Gal-(1rarr3)-alpha-D-GalNAc-diphospho-ditrans,octacis-undecaprenol + H+
   note: While |FRAME: D-Ribofuranose| (D-Ribf) is present in the O antigens of several bacterial strains (such as the |FRAME: TAX-562| serogroups O5, O20, O54, O105, O114, O153, O178, O183 and O185), ribofuranose transfer reactions are not well characterized. The donor in these reactions is assumed to be a nucleotide diphosphate form, as is standard in this type of reactions, though this has not been verified.  As of 2020 the existence of a nucleotide-activated ribofuranose has not been demonstrated in any bacterial strain, and genes responsible for its nucleotide precursor synthesis are not found in any O antigen gene cluster |CITS: [31778182]|. Studies of the biosynthesis of the D-ribofuranose donor in Salmonella suggested that it is not produced by a hexose to pentose conversion |CITS: [4926677]|. A ribofuranosyltransferase, named |FRAME: G-81106 WbaM|, was reported from |FRAME: TAX-621| |CITS: [15774901]|.; natural substrates, nucleotide
   ids: MetaCyc RXN-21905
-  (EC 2.4.1): dTDP-3-acetamido-3,6-dideoxy-alpha-D-glucopyranose + beta-D-Ribf-(1rarr4)-beta-D-Gal-(1rarr3)-alpha-D-GalNAc-diphospho-ditrans,octacis-undecaprenol = dTDP + beta-D-Qui3NAc-(1rarr3)-beta-D-Ribf-(1rarr4)-beta-D-Gal-(1rarr3)-alpha-D-GalNAc-PP-Und + H+
   note: natural substrates
   ids: MetaCyc RXN-21906
-  (EC 2.4.1): UDP-N-acetyl-alpha-D-glucosamine + beta-D-Gal-(1rarr3)-alpha-D-GalNAc-(1rarr3)-alpha-D-GlcNAc-PP-Und = UDP + beta-D-GlcNAc-(1rarr3)-beta-D-Gal-(1rarr3)-alpha-D-GalNAc-(1rarr3)-alpha-D-GlcNAc-PP-undecaprenol + H+
   note: natural substrates
   ids: MetaCyc RXN-21908
-  (EC 2.4.1): UDP-alpha-D-glucose + beta-D-GlcNAc-(1rarr3)-beta-D-Gal-(1rarr3)-alpha-D-GalNAc-(1rarr3)-alpha-D-GlcNAc-PP-undecaprenol = UDP + alpha-D-Glc-(1rarr4)-[beta-D-GlcNAc-(1rarr3)]-beta-D-Gal-(1rarr3)-alpha-D-GalNAc-(1rarr3)-alpha-D-GlcNAc-PP-undecaprenol + H+
   note: natural substrates
   ids: MetaCyc RXN-21909
-  (EC 2.4.1): UDP-N-acetyl-alpha-D-glucosamine + beta-D-Gal-(1rarr3)-alpha-D-GlcNAc-PP-Und = UDP + alpha-D-GlcNAc-(1rarr4)-beta-D-Gal-(1rarr3)-alpha-D-GlcNAc-PP-undecaprenol + H+
   note: natural substrates
   ids: MetaCyc RXN-21910
-  (EC 2.4.1): UDP-alpha-D-galactose + alpha-D-GlcNAc-(1rarr4)-beta-D-Gal-(1rarr3)-alpha-D-GlcNAc-PP-undecaprenol = UDP + beta-D-Gal-(1rarr4)-alpha-D-GlcNAc-(1rarr4)-beta-D-Gal-(1rarr3)-alpha-D-GlcNAc-PP-undecaprenol + H+
   note: natural substrates
   ids: MetaCyc RXN-21911
-  (EC 2.4.1): NDP-D-ribose + beta-D-Gal-(1rarr4)-alpha-D-GlcNAc-(1rarr4)-beta-D-Gal-(1rarr3)-alpha-D-GlcNAc-PP-undecaprenol = nucleoside diphosphate + beta-D-Ribf-(1rarr4)-beta-D-Gal-(1rarr4)-alpha-D-GlcNAc-(1rarr4)-beta-D-Gal-(1rarr3)-alpha-D-GlcNAc-PP-Und + H+
   note: While |FRAME: D-Ribofuranose| (D-Ribf) is present in the O antigens of several bacterial strains (such as the |FRAME: TAX-562| serogroups O5, O20, O54, O105, O114, O153, O178, O183 and O185), ribofuranose transfer reactions are not well characterized. The donor in these reactions is assumed to be a nucleotide diphosphate form, as is standard in this type of reactions, though this has not been verified.  As of 2020 the existence of a nucleotide-activated ribofuranose has not been demonstrated in any bacterial strain, and genes responsible for its nucleotide precursor synthesis are not found in any O antigen gene cluster |CITS: [31778182]|. Studies of the biosynthesis of the D-ribofuranose donor in Salmonella suggested that it is not produced by a hexose to pentose conversion |CITS: [4926677]|. A ribofuranosyltransferase, named |FRAME: G-81106 WbaM|, was reported from |FRAME: TAX-621| |CITS: [15774901]|.  Our use of |FRAME: CPD-23804| as the ribosyl donor is speculative, and the actual donor may be a different nucleotide-activated ribofuranose.; natural substrates, nucleotide
   ids: MetaCyc RXN-21912
-  (EC 2.4.1): UDP-N-acetyl-alpha-D-galactosamine + alpha-L-Rha-(1rarr3)-alpha-D-GlcNAc-PP-Und = UDP + beta-D-GalNAc-(1rarr4)-alpha-L-Rha-(1rarr3)-alpha-D-GlcNAc-PP-undecaprenol + H+
   note: natural substrates
   ids: MetaCyc RXN-21913
-  (EC 2.4.1): UDP-alpha-D-galactofuranose + beta-D-GalNAc-(1rarr4)-alpha-L-Rha-(1rarr3)-alpha-D-GlcNAc-PP-undecaprenol = UDP + alpha-D-Galf-(1rarr4)-beta-D-GalNAc-(1rarr4)-alpha-L-Rha-(1rarr3)-GlcNAc-PP-undecaprenol + H+
   note: natural substrates
   ids: MetaCyc RXN-21914
-  (EC 2.4.1): UDP-alpha-D-glucose + beta-D-FucNAc-(1rarr6)-alpha-D-Glc-(1rarr4)-alpha-D-GalNAc-(1rarr3)-alpha-D-GlcNAc-PP-undecaprenol = UDP + beta-D-Glc-(1rarr2)-beta-D-Fuc3NAc-(1rarr6)-alpha-D-Glc-(1rarr4)-alpha-D-GalNAc-(1rarr3)-alpha-D-GlcNAc-PP-undecaprenol + H+
   note: natural substrates
   ids: MetaCyc RXN-21916
-  (EC 2.4.1): NDP-D-ribose + alpha-D-GalNAc-(1rarr3)-alpha-D-GlcNAc-PP-Und = nucleoside diphosphate + beta-D-Ribf-(1rarr4)-alpha-D-GalNAc-(1rarr3)-alpha-D-GlcNAc-PP-Und + H+
   note: While |FRAME: D-Ribofuranose| (D-Ribf) is present in the O antigens of several bacterial strains (such as the |FRAME: TAX-562| serogroups O5, O20, O54, O105, O114, O153, O178, O183 and O185), ribofuranose transfer reactions are not well characterized. The donor in these reactions is assumed to be a nucleotide diphosphate form, as is standard in this type of reactions, though this has not been verified.  As of 2020 the existence of a nucleotide-activated ribofuranose has not been demonstrated in any bacterial strain, and genes responsible for its nucleotide precursor synthesis are not found in any O antigen gene cluster |CITS: [31778182]|. Studies of the biosynthesis of the D-ribofuranose donor in Salmonella suggested that it is not produced by a hexose to pentose conversion |CITS: [4926677]|. A ribofuranosyltransferase, named |FRAME: G-81106 WbaM|, was reported from |FRAME: TAX-621| |CITS: [15774901]|.; natural substrates, nucleotide
   ids: MetaCyc RXN-21917
-  (EC 2.4.1): dTDP-4-deoxy-4-[(N-acetyl-L-seryl)amino]-alpha-D-quinovose + beta-D-Ribf-(1rarr4)-alpha-D-GalNAc-(1rarr3)-alpha-D-GlcNAc-PP-Und = dTDP + beta-D-Qui4N(L-SerAc)-(1rarr3)-beta-D-Ribf-(1rarr4)-alpha-D-GalNAc-(1rarr3)-alpha-D-GlcNAc-PP-Und + H+
   note: natural substrates
   ids: MetaCyc RXN-21918
-  (EC 2.4.1): dTDP-4-deoxy-4-{[(S-3-hydroxybutanoyl-D-alanyl]amino}-alpha-D-quinovose + alpha-D-GlcNAc-(1rarr3)-alpha-L-QuiNAc-(1rarr3)-alpha-D-GlcNAc-PP-undecaprenol = dTDP + beta-D-Qui4N(D-Ala-SHb)-(1rarr6)-alpha-D-GlcNAc-(1rarr3)-alpha-L-QuiNAc-(1rarr3)-alpha-D-GlcNAc-PP-Und + H+
   note: natural substrates
   ids: MetaCyc RXN-21919
-  (EC 2.4.1): UDP-N-acetyl-alpha-D-glucosamine + alpha-L-Rha-(1rarr3)-alpha-D-GlcNAc-PP-Und = UDP + alpha-D-GlcNAc-(1rarr4)-alpha-L-Rha-(1rarr3)-alpha-D-GlcNAc-PP-undecaprenol + H+
   note: natural substrates
   ids: MetaCyc RXN-21920
-  (EC 2.4.1): UDP-alpha-D-galactose + alpha-D-GlcNAc-(1rarr4)-alpha-L-Rha-(1rarr3)-alpha-D-GlcNAc-PP-undecaprenol = UDP + beta-D-Gal-(1rarr3)-alpha-D-GlcNAc-(1rarr4)-alpha-L-Rha-(1rarr3)-alpha-D-GlcNAc-PP-undecaprenol + H+
   note: natural substrates
   ids: MetaCyc RXN-21921
-  (EC 2.4.1): GDP-alpha-D-mannose + beta-D-Glc-(1rarr3)-alpha-D-GlcNAc-PP-Und = GDP + beta-D-Man-(1rarr3)-beta-D-Glc-(1rarr3)-alpha-D-GlcNAc-PP-Und + H+
   note: natural substrates
   ids: MetaCyc RXN-21922
-  (EC 2.4.1): dTDP-3-deoxy-3-formamido-alpha-D-fucose + beta-D-Man-(1rarr3)-beta-D-Glc-(1rarr3)-alpha-D-GlcNAc-PP-Und = dTDP + alpha-D-Fuc3NFo-(1rarr3)-beta-D-Man-(1rarr3)-beta-D-Glc-(1rarr3)-alpha-D-GlcNAc-PP-undecaprenol + H+
   note: natural substrates
   ids: MetaCyc RXN-21923
-  (EC 2.4.1): CMP-beta-7-acetamido-3,5,7,9-tetradeoxy-5[(R)-3-hydroxybutanoylamino]-L-glycero-D-galacto-non-2-ulosonate + alpha-L-FucNAm-(1rarr3)-alpha-D-GlcNAc-PP-undecaprenol = CMP + alpha-8eLeg5RHb7Ac-(2rarr3)-alpha-L-FucNAm-(1rarr3)-alpha-D-GlcNAc-PP-undecaprenol + H+
   note: natural substrates
   ids: MetaCyc RXN-21924
-  (EC 2.4.1): dTDP-beta-L-rhamnose + alpha-L-Rha-(1rarr3)-alpha-D-GlcNAc-PP-Und = alpha-L-Rha-(1rarr2)-alpha-L-Rha-(1rarr3)-alpha-D-GlcNAc-PP-Und + dTDP + H+
   note: natural substrates
   ids: MetaCyc RXN-21925
-  (EC 2.4.1): dTDP-beta-L-rhamnose + alpha-L-Rha-(1rarr2)-alpha-L-Rha-(1rarr3)-alpha-D-GlcNAc-PP-Und = alpha-L-Rha-(1rarr3)-alpha-L-Rha-(1rarr2)-alpha-L-Rha-(1rarr3)-alpha-D-GlcNAc-PP-Und + dTDP + H+
   note: natural substrates
   ids: MetaCyc RXN-21926
-  (EC 2.4.1): dTDP-beta-L-rhamnose + alpha-L-Rha-(1rarr3)-alpha-L-Rha-(1rarr2)-alpha-L-Rha-(1rarr3)-alpha-D-GlcNAc-PP-Und = alpha-L-Rha-(1rarr2)-alpha-L-Rha-(1rarr3)-alpha-L-Rha-(1rarr2)-alpha-L-Rha-(1rarr3)-alpha-D-GlcNAc-PP-Und + dTDP + H+
   note: natural substrates
   ids: MetaCyc RXN-21927
-  (EC 2.4.1): UDP-2-acetamido-2-deoxy-alpha-D-galacturonamide + alpha-L-Rha-(1rarr2)-alpha-L-Rha-(1rarr3)-alpha-L-Rha-(1rarr2)-alpha-L-Rha-(1rarr3)-alpha-D-GlcNAc-PP-Und = UDP + alpha-GalNAcAN-(1rarr2)-alpha-L-Rha-(1rarr2)-alpha-L-Rha-(1rarr3)-alpha-L-Rha-(1rarr2)-alpha-L-Rha-(1rarr3)-alpha-D-GlcNAc-PP-Und + H+
   note: natural substrates
   ids: MetaCyc RXN-21928
-  (EC 2.4.1): UDP-N-acetyl-alpha-D-glucosamine + alpha-D-GlcNAc-PP-Und = UDP + beta-D-GlcNAc-(1rarr4)-alpha-D-GlcNAc-PP-undecaprenol + H+
   note: natural substrates
   ids: MetaCyc RXN-21929
-  (EC 2.4.1): GDP-alpha-D-mannose + beta-D-GlcNAc-(1rarr4)-alpha-D-GlcNAc-PP-undecaprenol = GDP + alpha-D-Man-(1rarr3)-beta-D-GlcNAc-(1rarr4)-alpha-D-GlcNAc-PP-undecaprenol + H+
   note: natural substrates
   ids: MetaCyc RXN-21930
-  (EC 2.4.1): GDP-alpha-D-mannose + alpha-D-Man-(1rarr3)-beta-D-GlcNAc-(1rarr4)-alpha-D-GlcNAc-PP-undecaprenol = GDP + beta-D-Man-(1rarr4)-alpha-D-Man-(1rarr3)-beta-D-GlcNAc-(1rarr4)-alpha-D-GlcNAc-PP-Und + H+
   note: natural substrates
   ids: MetaCyc RXN-21931
-  (EC 2.4.1): UDP-N-acetyl-alpha-D-galactosamine + alpha-D-Man-(1rarr3)-alpha-L-Fuc-(1rarr3)-alpha-D-GalNAc-PP-Und = UDP + alpha-D-GalNAc-(1rarr6)-alpha-D-Man-(1rarr3)-alpha-L-Fuc-(1rarr3)-alpha-D-GalNAc-PP-Und + H+
   note: natural substrates
   ids: MetaCyc RXN-21934
-  (EC 2.4.1): GDP-beta-L-fucose + alpha-D-GalNAc-(1rarr6)-alpha-D-Man-(1rarr3)-alpha-L-Fuc-(1rarr3)-alpha-D-GalNAc-PP-Und = GDP + alpha-L-Fuc-(1rarr3)-alpha-D-GalNAc-(1rarr6)-alpha-D-Man-(1rarr3)-alpha-L-Fuc-(1rarr3)-alpha-D-GalNAc-PP-Und + H+
   note: natural substrates
   ids: MetaCyc RXN-21935
-  (EC 2.4.1): UDP-alpha-D-galactose + beta-D-Gal-(1rarr3)-alpha-D-GalNAc-PP-Und = UDP + alpha-D-Gal-(1rarr4)-beta-D-Gal-(1rarr3)-alpha-D-GalNAc-diphospho-ditrans,octacis-undecaprenol + H+
   note: natural substrates
   ids: MetaCyc RXN-21939
-  (EC 2.4.1): UDP-N-acetyl-alpha-D-galactosamine + alpha-D-Gal-(1rarr4)-beta-D-Gal-(1rarr3)-alpha-D-GalNAc-diphospho-ditrans,octacis-undecaprenol = UDP + beta-D-GalNAc-(1rarr3)-alpha-D-Gal-(1rarr4)-beta-D-Gal-(1rarr3)-alpha-D-GalNAc-PP-Und + H+
   note: natural substrates
   ids: MetaCyc RXN-21940
-  (EC 2.4.1): UDP-N-acetyl-alpha-D-glucosamine + beta-D-GalNAc-(1rarr3)-alpha-D-Gal-(1rarr4)-beta-D-Gal-(1rarr3)-alpha-D-GalNAc-PP-Und = UDP + alpha-D-GlcNAc-(1rarr3)-beta-D-GalNAc-(1rarr3)-alpha-D-Gal-(1rarr4)-beta-D-Gal-(1rarr3)-alpha-D-GalNAc-PP-Und + H+
   note: natural substrates
   ids: MetaCyc RXN-21941
-  (EC 2.4.1): UDP-alpha-D-galactose + beta-D-Gal-(1rarr3)-alpha-D-GalNAc-PP-Und = UDP + alpha-D-Gal-(1rarr3)-beta-D-Gal-(1rarr3)-alpha-D-GalNAc-diphospho-ditrans,octacis-undecaprenol + H+
   note: natural substrates
   ids: MetaCyc RXN-21942
-  (EC 2.4.1): UDP-alpha-D-galactose + beta-D-Qui3NAc-(1rarr3)-beta-D-Ribf-(1rarr4)-beta-D-Gal-(1rarr3)-alpha-D-GalNAc-PP-Und = UDP + beta-D-Qui3NAc-(1rarr3)-beta-D-Ribf-(1rarr4)-[alpha-D-Gal-(1rarr3)]-beta-D-Gal-(1rarr3)-alpha-D-GalNAc-PP-Und + H+
   note: natural substrates
   ids: MetaCyc RXN-21943
-  (EC 2.4.1): UDP-alpha-D-glucose + Escherichia coli serotype O:71/Salmonella enterica serotype O:28ac pre-O antigen = UDP + Salmonella enterica serotype O:28ac O antigen + H+
   note: natural substrates, protein
   ids: MetaCyc RXN-21946
-  (EC 2.4.1): CDP-alpha-D-glucose + Escherichia coli serotype O:157 O antigen = CDP + Salmonella enterica serotype O:30 O antigen (Urbana) + H+
   note: natural substrates, protein
   ids: MetaCyc RXN-21952
-  (EC 2.4.1): GDP-alpha-D-mannose + beta-D-Glc-(1rarr3)-alpha-D-GalNAc-PP-Und = GDP + beta-D-Man-(1rarr4)-beta-D-Glc-(1rarr3)-alpha-D-GalNAc-PP-Und + H+
   note: natural substrates
   ids: MetaCyc RXN-21957
-  (EC 2.4.1): UDP-N-acetyl-alpha-D-galactosamine + beta-D-Man-(1rarr4)-beta-D-Glc-(1rarr3)-alpha-D-GalNAc-PP-Und = UDP + alpha-D-GalNAc-(1rarr3)-beta-D-Man-(1rarr4)-beta-D-Glc-(1rarr3)-alpha-D-GalNAc-PP-Und + H+
   note: natural substrates
   ids: MetaCyc RXN-21958
-  (EC 2.4.1): UDP-N-acetyl-alpha-D-glucosamine + alpha-D-GalNAc-(1rarr3)-beta-D-Man-(1rarr4)-beta-D-Glc-(1rarr3)-alpha-D-GalNAc-PP-Und = UDP + alpha-D-GalNAc-(1rarr3)-[beta-D-GlcNAc-(1rarr2)]-beta-D-Man-(1rarr4)-beta-D-Glc-(1rarr3)-alpha-D-GalNAc-PP-Und + H+
   note: natural substrates
   ids: MetaCyc RXN-21959
-  (EC 2.4.1): UDP-alpha-D-glucose + alpha-D-GalNAc-(1rarr3)-alpha-D-GalNAc-PP-Und = UDP + alpha-D-Glc-(1rarr4)-alpha-D-GalNAc-(1rarr3)-alpha-D-GalNAc-diphospho-ditrans,octacis-undecaprenol + H+
   note: natural substrates
   ids: MetaCyc RXN-21964
-  (EC 2.4.1): UDP-alpha-D-galactose + alpha-D-Glc-(1rarr4)-alpha-D-GalNAc-(1rarr3)-alpha-D-GalNAc-diphospho-ditrans,octacis-undecaprenol = UDP + beta-D-Gal-(1rarr4)-alpha-D-Glc-(1rarr4)-alpha-D-GalNAc-(1rarr3)-alpha-D-GalNAc-PP-Und + H+
   note: natural substrates
   ids: MetaCyc RXN-21965
-  (EC 2.4.1): dTDP-3-acetamido-3-deoxy-alpha-D-fucose + beta-D-Gal-(1rarr4)-alpha-D-Glc-(1rarr4)-alpha-D-GalNAc-(1rarr3)-alpha-D-GalNAc-PP-Und = dTDP + alpha-D-Fuc3NAc-(1rarr4)-beta-D-Gal-(1rarr4)-alpha-D-Glc-(1rarr4)-alpha-D-GalNAc-(1rarr3)-alpha-D-GalNAc-PP-Und + H+
   note: natural substrates
   ids: MetaCyc RXN-21966
-  (EC 2.4.1): UDP-alpha-D-galactose + alpha-D-GalNAc-(1rarr3)-alpha-D-GalNAc-PP-Und = alpha-D-Gal-(1rarr4)-alpha-D-GalNAc-(1rarr3)-alpha-D-GalNAc-diphospho-ditrans,octacis-undecaprenol + UDP + H+
   note: natural substrates
   ids: MetaCyc RXN-21967
-  (EC 2.4.1): UDP-alpha-D-galactose + alpha-D-Gal-(1rarr4)-alpha-D-GalNAc-(1rarr3)-alpha-D-GalNAc-diphospho-ditrans,octacis-undecaprenol = UDP + alpha-D-Gal-(1rarr6)-alpha-D-Gal-(1rarr4)-alpha-D-GalNAc-(1rarr3)-alpha-D-GalNAc-diphospho-ditrans,octacis-undecaprenol + H+
   note: natural substrates
   ids: MetaCyc RXN-21968
-  (EC 2.4.1): UDP-alpha-D-glucose + alpha-D-Gal-(1rarr6)-alpha-D-Gal-(1rarr4)-alpha-D-GalNAc-(1rarr3)-alpha-D-GalNAc-diphospho-ditrans,octacis-undecaprenol = UDP + alpha-D-Gal-(1rarr6)-alpha-D-Gal-(1rarr4)-[beta-D-Glc-(1rarr3)]-alpha-D-GalNAc-(1rarr3)-alpha-D-GalNAc-diphospho-ditrans,octacis-undecaprenol + H+
   note: natural substrates
   ids: MetaCyc RXN-21969
-  (EC 2.4.1): UDP-alpha-D-galactofuranose + alpha-D-Gal-PP-Und = UDP + beta-D-Galf-(1rarr3)-alpha-D-Gal-PP-Und + H+
   note: natural substrates
   ids: MetaCyc RXN-21971
-  (EC 2.4.1): UDP-alpha-D-glucose + beta-D-Man-(1rarr2)-alpha-D-Man-(1rarr2)-alpha-D-Man-(1rarr2)-beta-D-Man-(1rarr3)-GlcNAc-PP-undecaprenol = beta-D-Man-(1rarr2)-alpha-D-Man-(1rarr2)-alpha-D-Man-(1rarr2)-[alpha-D-Glu-(1rarr3)]-beta-D-Man-(1rarr3)-alpha-D-GlcNAc-PP-undecaprenol + UDP + H+
   note: natural substrates
   ids: MetaCyc RXN-22046
-  (EC 2.4.1): UDP-alpha-D-glucose + beta-D-Man-(1rarr2)-alpha-D-Man-(1rarr2)-alpha-D-Man-(1rarr2)-beta-D-Man-(1rarr3)-GlcNAc-PP-undecaprenol = beta-D-Man-(1rarr2)-[alpha-D-Glc-(1rarr3)]-alpha-D-Man-(1rarr2)-alpha-D-Man-(1rarr2)-beta-D-Man-(1rarr3)-alpha-D-GlcNAc-PP-undecaprenol + UDP + H+
   note: natural substrates
   ids: MetaCyc RXN-22047
-  (EC 2.4.1): UDP-alpha-D-glucose + beta-D-Man-(1rarr2)-alpha-D-Man-(1rarr2)-alpha-D-Man-(1rarr2)-beta-D-Man-(1rarr3)-GlcNAc-PP-undecaprenol = beta-D-Man-(1rarr2)-alpha-D-Man-(1rarr2)-[alpha-D-Glc-(1rarr3)]-alpha-D-Man-(1rarr2)-beta-D-Man-(1rarr3)-alpha-D-GlcNAc-PP-undecaprenol + UDP + H+
   note: natural substrates
   ids: MetaCyc RXN-22048
-  (EC 2.4.1): beta-D-Glc-PP-Und + alpha-D-Man-(1rarr2)-alpha-D-Man-(1rarr2)-beta-D-Man-(1rarr3)-GlcNAc-PP-undecaprenol = alpha-D-Man-(1rarr2)-alpha-D-Man-(1rarr2)-[alpha-D-Glc-(1rarr3))]-beta-D-Man-(1rarr3)-alpha-D-GlcNAc-PP-Und + di-trans,octa-cis-undecaprenyl phosphate + H+
   note: natural substrates
   ids: MetaCyc RXN-22050
-  (EC 2.4.1): beta-D-Glc-PP-Und + alpha-D-Man-(1rarr2)-alpha-D-Man-(1rarr2)-beta-D-Man-(1rarr3)-GlcNAc-PP-undecaprenol = alpha-D-Man-(1rarr2)-alpha-D-Man-(1rarr2)-beta-D-Man-(1rarr3)-[alpha-D-Glc-(1rarr6)-]-alpha-D-GlcNAc-PP-undecaprenol + di-trans,octa-cis-undecaprenyl phosphate + H+
   note: natural substrates
   ids: MetaCyc RXN-22051
-  (EC 2.4.1): beta-D-Glc-PP-Und + Salmonella enterica serotype O:6,14 O antigen = Escherichia coli serotype O:44 O antigen + di-trans,octa-cis-undecaprenyl phosphate + H+
   note: natural substrates, protein
   ids: MetaCyc RXN-22052
-  (EC 2.4.1): beta-D-Glc-PP-Und + alpha-D-Man-(1rarr2)-alpha-D-Man-(1rarr2)-beta-D-Man-(1rarr3)-GlcNAc-PP-undecaprenol = alpha-D-Man-(1rarr2)-[alpha-D-Glc-(1rarr4)]-alpha-D-Man-(1rarr2)-beta-D-Man-(1rarr3)-alpha-D-GlcNAc-PP-undecaprenol + di-trans,octa-cis-undecaprenyl phosphate + H+
   note: natural substrates
   ids: MetaCyc RXN-22068
-  (EC 2.4.1): CMP-N-acetyl-beta-neuraminate + beta-D-Glc-(1rarr3)-alpha-D-GalNAc-PP-Und = CMP + alpha-Neu5Ac-(2rarr3)-beta-D-Glc-(1rarr3)-alpha-D-GalNAc-PP-Und + H+
   note: natural substrates
   ids: MetaCyc RXN-22077
-  (EC 2.4.1): UDP-alpha-D-glucose + alpha-Neu5Ac-(2rarr3)-beta-D-Glc-(1rarr3)-alpha-D-GalNAc-PP-Und = UDP + alpha-Neu5Ac-(2rarr3)-[alpha-D-Glc-(1rarr2)]-beta-D-Glc-(1rarr3)-alpha-D-GalNAc-PP-Und + H+
   note: natural substrates
   ids: MetaCyc RXN-22078
-  (EC 2.4.1): UDP-alpha-D-glucose + beta-D-Gal-(1rarr3)-alpha-D-GalNAc-PP-Und = UDP + beta-D-Glcl-(1rarr3)-beta-D-Gal-(1rarr3)-alpha-D-GalNAc-diphospho-ditrans,octacis-undecaprenol + H+
   note: natural substrates
   ids: MetaCyc RXN-22079
-  (EC 2.4.1): UDP-alpha-D-galactose + beta-D-Glcl-(1rarr3)-beta-D-Gal-(1rarr3)-alpha-D-GalNAc-diphospho-ditrans,octacis-undecaprenol = UDP + beta-D-Gal-(1rarr6)-beta-D-Glcl-(1rarr3)-beta-D-Gal-(1rarr3)-alpha-D-GalNAc-PP-Und + H+
   note: natural substrates
   ids: MetaCyc RXN-22080
-  (EC 2.4.1): CMP-N-acetyl-beta-neuraminate + beta-D-Gal-(1rarr6)-beta-D-Glcl-(1rarr3)-beta-D-Gal-(1rarr3)-alpha-D-GalNAc-PP-Und = CMP + alpha-Neu5Ac-(2rarr6)-beta-D-Gal-(1rarr6)-beta-D-Glcl-(1rarr3)-beta-D-Gal-(1rarr3)-alpha-D-GalNAc-PP-Und + H+
   note: natural substrates
   ids: MetaCyc RXN-22081
-  (EC 2.4.1): dTDP-3-acetamido-3-deoxy-alpha-D-fucose + alpha-D-Glc-(1rarr4)-alpha-D-GalNAc-(1rarr3)-alpha-D-GlcNAc-PP-undecaprenol = dTDP + beta-D-FucNAc-(1rarr6)-alpha-D-Glc-(1rarr4)-alpha-D-GalNAc-(1rarr3)-alpha-D-GlcNAc-PP-undecaprenol + H+
   note: natural substrates
   ids: MetaCyc RXN-22176
-  (EC 2.4.1): (+)-pinoresinol diglucoside + H2O = (+)-pinoresinol + D-glucopyranose
   note: natural substrates
   ids: MetaCyc RXN-22409
- sterol 27-beta-glucosyltransferase (EC 2.4.1.385): UDP-alpha-D-glucose + 17alpha-hydroxy-withaferin A = UDP + 17alpha-hydroxy-sitoindoside IX + H+
   note: natural substrates
   ids: MetaCyc RXN-22446
-  (EC 2.4.1): UDP-alpha-D-glucose + Cgs-linked beta-1,2-glucan = cyclic beta-1,2-glucan + UDP
   note: natural substrates, polymer
   ids: MetaCyc RXN-22506
- NDP-glycosyltransferase (EC 2.4.1.384): NDP-sugar + sugar acceptor = nucleoside diphosphate + glycosylated sugar acceptor + H+
   note: natural substrates, generic, nucleotide, protein
   ids: MetaCyc RXN-22508
- undecaprenyldiphospho-muramoylpentapeptide beta-N-acetylglucosaminyltransferase (EC 2.4.1.227): Und-PP-MurNAc-L-Ala-gamma-D-Glu-meso-DAP-D-Ala-D-Lac + UDP-N-acetyl-alpha-D-glucosamine = Und-PP-[beta-D-GlcNAc-(1rarr4)]-MurNAc-L-Ala-gamma-D-Glu-meso-DAP-D-Ala-D-Lac + UDP + H+
   note: natural substrates
   ids: MetaCyc RXN-22611
-  (EC 2.4.1): caldarchaetidylinositol + UDP-alpha-D-glucose = monoglucosylcaldarchaetidylinositol + UDP + H+
   note: natural substrates
   ids: MetaCyc RXN-22875
-  (EC 2.4.1): monoglucosylcaldarchaetidylinositol + UDP-alpha-D-glucose = diglucosylcaldarchaetidylinositol + UDP + H+
   note: natural substrates
   ids: MetaCyc RXN-22876
-  (EC 2.4.1): UDP-alpha-D-glucose + cicerin = cicerin-7-O-glucoside + UDP
   note: natural substrates
   ids: MetaCyc RXN-22901
-  (EC 2.4.1): UDP-alpha-D-glucose + isoorientin = isoorientin 4'-O-beta-D-glucoside + UDP + H+
   note: natural substrates
   ids: MetaCyc RXN-22903
-  (EC 2.4.1.M79): UDP-alpha-D-glucose + apigenin = isovitexin + UDP + H+
   note: natural substrates
   ids: MetaCyc RXN-22904
- peptide-O-fucosyltransferase (EC 2.4.1.221): GDP-beta-L-fucose + [protein]-(L-serine/L-threonine) = GDP + [protein]-3-O-alpha-L-fucosy-(L-serine/L-threonine) + H+
   note: natural substrates, protein
   ids: MetaCyc RXN-22953
- peptide-O-fucosyltransferase (EC 2.4.1.221): GDP-beta-L-fucose + [protein with EGF-like domain]-(L-serine/L-threonine) = GDP + [protein with EGF-like domain]-3-O-alpha-L-fucosy-(L-serine/L-threonine) + H+
   note: natural substrates, protein
   ids: MetaCyc RXN-22955
-  (EC 2.4.1): UDP-alpha-D-galactose + [protein with EGF-like domain]-3-O-[N-acteyl-beta-D-glucosaminyl-(1rarr3)-alpha-L-fucosyl]-(L-serine/L-threonine) = UDP + [protein with EGF-like domain]-3-O-[beta-D-galactosyl-(1rarr4)-N-acteyl-beta-D-glucosaminyl-(1rarr3)-alpha-L-fucosyl]-(L-serine/L-threonine) + H+
   note: natural substrates, protein
   ids: MetaCyc RXN-22965
-  (EC 2.4.1): 2,3'-O-methyl-rhamnosyl tetracyclic spinosyn pseudoaglycone + dTDP-alpha-D-forosamine = spinosyn K + dTDP + H+
   note: natural substrates
   ids: MetaCyc RXN-23101
-  (EC 2.4.1.eu): linear malto-oligosaccharide = linear isomalto/malto-polysaccharide
   note: natural substrates, generic, polymer
   ids: MetaCyc RXN-23247
-  (EC 2.4.1.ev): sucrose + isomaltose = D-fructofuranose + isopanose
   note: natural substrates
   ids: MetaCyc RXN-23248
-  (EC 2.4.1.ev): sucrose + maltose = D-fructofuranose + panose
   note: natural substrates
   ids: MetaCyc RXN-23249
-  (EC 2.4.1.ev): sucrose = reuteran + D-fructofuranose
   note: natural substrates
   ids: MetaCyc RXN-23252
-  (EC 2.4.1.ex): (1rarr4)-alpha-D-glucan = mixed (1,4)/(1,3)-alpha-D-glucan
   note: natural substrates, polymer
   ids: MetaCyc RXN-23253
-  (EC 2.4.1.ew): branched malto-oligosaccharide = branched isomalto/malto-polysaccharide
   note: natural substrates, generic, polymer
   ids: MetaCyc RXN-23256
-  (EC 2.4.1): raffinose + D-galactosylononitol = stachyose + D-ononitol
   note: natural substrates
   ids: MetaCyc RXN-8282
-  (EC 2.4.1): sequoyitol + galactinol = D-galactosylononitol + myo-inositol
   note: natural substrates
   ids: MetaCyc RXN-8292
- 4-alpha-glucanotransferase (EC 2.4.1.25): alpha-limit dextrin = alpha-limit dextrin with short branches
   note: natural substrates, generic
   ids: MetaCyc RXN-9023
-  (EC 2.4.1.M73): UDP-alpha-D-glucose + alpha-Hep-(1rarr3)-alpha-Hep-(1rarr5)-[alpha-Kdo-(2rarr4)]-alpha-Kdo-(2rarr6)-lipid A (E. coli) = H+ + glucosyl-(heptosyl)2-Kdo2-lipid A + UDP
   note: natural substrates
   ids: MetaCyc RXN0-5120
-  (EC 2.4.1): octyl alpha-D-glucopyranoside + UDP-alpha-D-galactofuranose = H+ + octyl beta-1,6-D-galactofuranosyl-alpha-D-glucopyranoside + UDP
   note: natural substrates
   ids: MetaCyc RXN0-5210
-  (EC 2.4.1.M63): UDP-N-acetyl-alpha-D-glucosamine + N-acetyl-D-glucosamine = poly-beta-1,6-N-acetyl-D-glucosamine + UDP
   note: natural substrates, generic, polymer
   ids: MetaCyc RXN0-5413
-  (EC 2.4.1.M62): queuosine34 in tRNAAsp + ATP + L-glutamate = glutamyl-queuosine34 in tRNAAsp + AMP + diphosphate + H+
   note: natural substrates, nucleotide
   ids: MetaCyc RXN0-5422
-  (EC 2.4.1): UDP-alpha-D-glucose + kaempferol-3-O-beta-D-glucopyranoside-7-O-alpha-L-rhamnopyranoside = kaempferol-3-O-beta-gentiobioside-7-O-alpha-L-rhamnoside + UDP + H+
   note: natural substrates
   ids: MetaCyc RXN1F-444
-  (EC 2.4.1): dTDP-beta-L-rhamnose + [elongation factor P]-L-arginine = [elongation factor P]-N-(beta-L-rhamnosyl)-L-arginine + dTDP + H+
   note: natural substrates, protein
   ids: MetaCyc RXN1G01-67
-  (EC 2.4.1): UDP-alpha-D-glucose + tetrahydrobiopterin = (6R)-tetrahydrobiopterin-beta-D-glucoside + UDP + H+
   note: natural substrates
   ids: MetaCyc RXN490-3608
- glucuronosyltransferase (EC 2.4.1.17): UDP-alpha-D-glucuronate + non-glucuronated glucosyluronate acceptor = glucuronated glucosyluronate acceptor + UDP + H+
   note: natural substrates, generic
   ids: MetaCyc UDP-GLUCURONOSYLTRANSFERASE-RXN
- 1,2-beta-oligoglucan phosphorylase (EC 2.4.1.333): [(1->2)-beta-D-glucosyl]n + phosphate = [(1->2)-beta-D-glucosyl]n-1 + alpha-D-glucose 1-phosphate
   note: natural substrates, generic, polymer
   ids: BRENDA BR51113
- 1,3-beta-oligoglucan phosphorylase (EC 2.4.1.30); laminaribiose phosphorylase (EC 2.4.1.31); 1,3-beta-D-glucan phosphorylase (EC 2.4.1.97): laminaribiose + alpha-D-glucose 1-phosphate = laminaritriose + phosphate
   note: natural substrates
   ids: BRENDA BS322622
- CDP-abequose:alpha-L-Rha2OAc-(1->2)-alpha-D-Man-(1->2)-alpha-D-Man-(1->3)-alpha-D-Gal-PP-Und alpha-1,3-abequosyltransferase (EC 2.4.1.382): CDP-alpha-D-abequose + alpha-L-Rha-(1->2)-alpha-D-Man-(1->2)-alpha-D-Man-(1->3)-alpha-D-Gal-PP-undecaprenol = CDP + alpha-D-abequose-(1->3)-alpha-L-Rha-(1->2)-alpha-D-Man-(1->2)-alpha-D-Man-(1->3)-alpha-D-Gal-PP-undecaprenol
   note: natural substrates
   ids: BRENDA BS458590
- CDP-abequose:alpha-D-Man-(1->4)-alpha-L-Rha-(1->3)-alpha-D-Gal-PP-Und alpha-1,3-abequosyltransferase (EC 2.4.1.60): CDP-abequose + mannosyl-rhamnosyl-galactose-1-diphospholipid = CDP + abequosyl-mannosyl-rhamnosyl-galactose-1-diphospholipid
   note: natural substrates, generic
   ids: BRENDA BS322859
- 2,1-fructan:2,1-fructan 1-fructosyltransferase (EC 2.4.1.100): [beta-D-fructosyl-(2->1)-]m + [beta-D-fructosyl-(2->1)-]n = [beta-D-fructosyl-(2->1)-]m-1 + [beta-D-fructosyl-(2->1)-]n+1
   note: natural substrates, generic, polymer
   ids: BRENDA BR44133
- alpha-1,3-mannosyl-glycoprotein 2-beta-N-acetylglucosaminyltransferase (EC 2.4.1.101): UDP-N-acetyl-D-glucosamine + alpha-D-mannosyl-1,6-(alpha-D-mannosyl-1,3)-alpha-D-mannosyl-1,6-(alpha-D-mannosyl-1,3)-beta-D-mannosyl-1,4-N-acetyl-D-glucosaminyl-1,4-N-acetyl-D-glucosaminyl-Asn-peptide = UDP + alpha-D-mannosyl-1,6-(alpha-D-mannosyl-1,3)-alpha-D-mannosyl-1,6-(N-acetyl-D-glucosaminyl-1,2-alpha-D-mannosyl-1,3)-beta-D-mannosyl-1,4-N-acetyl-D-glucosaminyl-Asn-peptide
   note: natural substrates, generic
   ids: BRENDA BS370357